DTTP biosynthesis in Oenococcus oeni (strain ATCC BAA-331 / PSU-1)

Class: Pyrimidine metabolism

Member: Thymidylate synthase, gene thyA (OEOE_0782), UniProt Q04FR4, EC 2.1.1.45
  dUMP + (6R)-5,10-methylene-5,6,7,8-tetrahydrofolate = 7,8-dihydrofolate + dTMP [RHEA:12104]
  Location: Cytoplasm
  Function: Catalyzes the reductive methylation of 2'-deoxyuridine-5'-monophosphate (dUMP) to 2'-deoxythymidine-5'-monophosphate (dTMP) while utilizing 5,10-methylenetetrahydrofolate (mTHF) as the methyl donor and reductant in the reaction, yielding dihydrofolate (DHF) as a by-product. This enzymatic reaction provides an intracellular de novo source of dTMP, an essential precursor for DNA biosynthesis.
  Evidence for the pathway: by sequence model
